ND6 (NADH dehydrogenase, subunit 6 (complex I))
Signalling relations curated in SPIKE. Organism: Homo sapiens.

- Member of: HP subcomplex (complex)